(7R)-7-Hydroxyluteothin + 2 Reduced ferredoxin + Oxygen + 2 H+ <=> Aureothin + 2 Oxidized ferredoxin + 2 H2O
KEGG reaction R12326

[Equation]
(7R)-7-Hydroxyluteothin + 2 Reduced ferredoxin + Oxygen + 2 H+ <=> Aureothin + 2 Oxidized ferredoxin + 2 H2O

[Compounds]
H2O (C00001, H2O)
Oxygen (C00007, O2)
H+ (C00080, H)
Reduced ferredoxin (C00138)
Oxidized ferredoxin (C00139)
Aureothin (C15689, C22H23NO6)
(7R)-7-Hydroxyluteothin (C22080, C22H25NO6)

[Substrate-product pairs]
Aureothin / (7R)-7-Hydroxyluteothin (RC03535)

[Enzymes]
luteothin monooxygenase (EC 1.14.15.37)

[Comment]
the second step of two-step reaction (see R12324, R12325+R12326)
